MNXR184691: reaction in the MetaNetX namespace

Reaction: Phosphorylated-beta-phosphoglucomutase (MNXM1091433) + beta-D-glucose 1-phosphate (MNXM1106066) = L-aspartic acid residue (MNXM12780) + glucose-1,6-bisphosphate (MNXM162819) + H(+) (MNXM1)
Mass and charge balanced.
Compounds:
- Phosphorylated-beta-phosphoglucomutase (MNXM1091433; seedM:cpd36763), C4H5NO6P*2, charge -1, SMILES [*][NH2+][C@@H](CC(=O)OP(=O)([O-])[O-])C([*])=O
- beta-D-glucose 1-phosphate (MNXM1106066; chebi:57684), C6H11O9P, charge -2, SMILES O=P([O-])([O-])O[C@@H]1O[C@H](CO)[C@@H](O)[C@H](O)[C@H]1O
- L-aspartic acid residue (MNXM12780; chebi:29958), C4H5NO3*2, charge 0, SMILES [*]N[C@@H](CC(=O)O)C([*])=O
- glucose-1,6-bisphosphate (MNXM162819; metacycM:GLUCOSE-16-DIPHOSPHATE), C6H10O12P2, charge -4, SMILES O=P([O-])([O-])OC[C@H]1OC(OP(=O)([O-])[O-])[C@H](O)[C@@H](O)[C@@H]1O
- H(+) (MNXM1; mnx:PROTON), H, charge 1, SMILES [H+]

The same reaction in each source database:
- ModelSEED rxn42589: beta-D-Glucose 1-phosphate + Phosphorylated-beta-phosphoglucomutase = H+ + beta-glucose-1,6-diphosphate + Protein-L-Aspartates
